EC 1.1.1.153: sepiapterin reductase (L-erythro-7,8-dihydrobiopterin forming)

Class: Oxidoreductases (EC 1.-.-.-) > Acting on the CH-OH group of donors (EC 1.1.-.-) > With NAD(+) or NADP(+) as acceptor (EC 1.1.1.-)
Reaction catalysed:
- L-erythro-7,8-dihydrobiopterin + NADP(+) = L-sepiapterin + NADPH + H(+)
- (6R)-L-erythro-5,6,7,8-tetrahydrobiopterin + 2 NADP(+) = 6-pyruvoyl-5,6,7,8-tetrahydropterin + 2 NADPH + 2 H(+)
Rhea reactions: L-erythro-7,8-dihydrobiopterin + NADP(+) = L-sepiapterin + NADPH + H(+) (RHEA:18953); (6R)-L-erythro-5,6,7,8-tetrahydrobiopterin + 2 NADP(+) = 6-pyruvoyl-5,6,7,8-tetrahydropterin + 2 NADPH + 2 H(+) (RHEA:32627)
Comments:
- This enzyme catalyzes the final step in the de novo synthesis of tetrahydrobiopterin from GTP.
- The enzyme, which is found in higher animals and some fungi and bacteria, produces the erythro form of tetrahydrobiopterin. cf. EC 1.1.1.325.

Swiss-Prot proteins (8 in 8 organisms):
- Bos taurus (Bovine): SPR (Q17QK8)
- Dictyostelium discoideum (Social amoeba): sprA (Q54GP3)
- Homo sapiens (Human): SPR (P35270)
- Meriones unguiculatus (Mongolian jird) (Gerbillus unguiculatus): SPR (Q8R536)
- Mus musculus (Mouse): Spr (Q64105)
- Rattus norvegicus (Rat): Spr (P18297)
- Xenopus laevis (African clawed frog): spr (Q7ZY31)
- Xenopus tropicalis (Western clawed frog) (Silurana tropicalis): spr (B0BML7)
